cytochrome-c oxidase
EC 7.1.1.9
Class: Translocases > Catalysing the translocation of protons > Linked to oxidoreductase reactions
Systematic name: ferrocytochrome-c:oxygen oxidoreductase
Also called: cytochrome aa3; cytochrome caa3; cytochrome bb3; cytochrome cbb3; cytochrome ba3; cytochrome a3; Warburg's respiratory enzyme; indophenol oxidase; indophenolase; complex IV (mitochondrial electron transport); ferrocytochrome c oxidase; cytochrome oxidase (ambiguous); NADH cytochrome c oxidase (incorrect)

Reaction:
- 4 ferrocytochrome c + O2 + 8 H+[side 1] = 4 ferricytochrome c + 2 H2O + 4 H+[side 2]

Reactions in KEGG:
- Oxygen + 4 Ferrocytochrome c2 <=> 4 Ferricytochrome c2 + 2 H2O (R00082)
- Oxygen + 4 Ferrocytochrome c + 8 H+ <=> 4 Ferricytochrome c + 2 H2O + 4 H+ (R00081)

Substrates:
- ferrocytochrome c; O2; H+[side 1]

Products:
- ferricytochrome c; H2O; H+[side 2]

Pathways:
- Oxidative phosphorylation (map00190)

Comment:
- An oligomeric membrane heme-Cu:O2 reductase-type enzyme that terminates the respiratory chains of aerobic and facultative aerobic organisms. The reduction of O2 to water is accompanied by the extrusion of four protons. The cytochrome-aa3 enzymes of mitochondria and many bacterial species are the most abundant group, but other variations, such as the bacterial cytochrome-cbb3 enzymes, also exist. All of the variants have a conserved catalytic core subunit (subunit I) that contains a low-spin heme (of a- or b-type), a binuclear metal centre composed of a high-spin heme iron (of a-, o-, or b-type heme, referred to as a3, o3 or b3 heme), and a Cu atom (CuB). Besides subunit I, the enzyme usually has at least two other core subunits: subunit II is the primary electron acceptor; subunit III usually does not contain any cofactors, but in the case of cbb3-type enzymes it is a diheme c-type cytochrome. While most bacterial enzymes consist of only 3--4 subunits, the mitochondrial enzyme is much more complex and contains 14 subunits.

Orthologs:
- cytochrome c oxidase cbb3-type subunit I/II (ccoNO, K15862)
- cytochrome c oxidase subunit IV (ctaF, K27109)
- cytochrome c oxidase subunit I (coxA, ctaD, K02274)
- cytochrome c oxidase subunit I+III (coxAC, K15408)
- cytochrome c oxidase cbb3-type subunit I (ccoN, K00404)
- cytochrome c oxidase subunit II (coxB, ctaC, K02275)
- cytochrome c oxidase subunit IV (coxD, ctaF, K02277)
- cytochrome c oxidase subunit 1 (COX1, K02256): human MT-CO1; budding yeast COX1, AI4, AI5_ALPHA; Arabidopsis cox1
- cytochrome c oxidase subunit III (coxC, ctaE, K02276)

History:
- EC 7.1.1.9 created 1961 as EC 1.9.3.1, modified 2000, transferred 2019 to EC 7.1.1.9, modified 2021

References:
- Keilin D and Hartree EF. Cytochrome oxidase. Proc R Soc Lond B Biol Sci 125:171-186 (1938)
- Keilin D and Hartree EF. Cytochrome and cytochrome oxidase. Proc R Soc Lond B Biol Sci 127:167-191 (1939)
- Wainio WW et al. Ion and pH optimum for the oxidation of ferrocytochrome c by cytochrome c oxidase in air. J Biol Chem 235:1521-1525 (1960)
- YONETANI T. Studies on cytochrome oxidase. II. Steady state properties. J Biol Chem 235:3138-43 (1960) PMID:13787372
- YONETANI T. Studies on cytochrome oxidase. III. Improved preparation and some properties. J Biol Chem 236:1680-8 (1961) PMID:13787373
- Henning W et al. High-yield purification of cytochrome aa3 and cytochrome caa3 oxidases from Bacillus subtilis plasma membranes. Biochem J 309 ( Pt 1):279-83 (1995) PMID:7619069
- Keightley JA et al. Molecular genetic and protein chemical characterization of the cytochrome ba3 from Thermus thermophilus HB8. J Biol Chem 270:20345-58 (1995) PMID:7657607
- Ducluzeau AL et al. The cbb3 oxidases are an ancient innovation of the domain bacteria. Mol Biol Evol 25:1158-66 (2008) PMID:18353797
